Model of sortilin function in trafficking of neurotrophins and Trk receptors
Vps10 Family Proteins and the Retromer Complex in Aging-Related Neurodegeneration and Diabetes. Rachel F. Lane, et al. J Neurosci. 2012 Oct 10;32(41):14080-14086. PMC3576841, Figure 2

Model of sortilin function in trafficking of neurotrophins and Trk receptors. Sortilin (gray bar) functions as a coreceptor for the p75NTR receptor (blue) in proneurotrophin signaling pathways. In addition to a role in proneurotrophin signaling, sortilin functions as a trafficking receptor for both Trk receptors and BDNF through the secretory pathway. In BDNF trafficking, the soluble sortilin ectodomain, cleaved of its intracellular sorting signals in the cytoplasmic tail (not membrane associated), rescues BDNF from lysosomal degradation pathways and redirects BDNF through the secretory pathways. Holo sortilin, however, has been demonstrated to mediate BDNF endocytosis and targeting to the lysosome for degradation. Another ligand, progranulin (orange), is targeted to the endosomal-lysosomal pathway through a sortilin-dependent mechanism.

Text mining of the figure suggests these Homo sapiens genes: BDNF, NGFR, NTRK2
